IFNAR1-IFNAR2-IFNA2 complex
Homo sapiens, CORUM

Type I Interferons (IFNs) are important cytokines for innate immunity against viruses and cancer.

Synonyms: IFN alpha receptor-IFN alpha2 complex; Type I interferon receptor-Interferon alpha2 complex; IFNAR1-IFNAR2-IFNA2 complex; IFNalpha2 ternary complex
Functions: cytokine-mediated signaling pathway; response to interferon-alpha; regulation of tyrosine phosphorylation of STAT protein; innate immune response; regulation of receptor signaling pathway via JAK-STAT; defense response to virus; type I interferon-mediated signaling pathway
Drugs: Anifrolumab is an antagonistic human monoclonal antibody that targets interferon alpha receptor 1 (IFNAR1) and prevents the ligand IFNA2 from binding (PMID: 25606664). Pegylated interferons alpha2a and alpha2b are used in the treatment of chronic hepatitis C. Peginterferon alfa-2b has a shorter half-life in serum than peginterferon alfa-2a (PMID: 20644567, 22233411). The mono-pegylated type I interferon ropeginterferon alfa-2b is used to treat polycythemia vera (PMID: 33118413) as well as chronic viral hepatitis (PMID: 35746606).
Cell line: HEK293 cells
Purification: x-ray crystallography
Reference: PMID 21854986

Subunits (3):
- IFNA2 (interferon alpha 2): Interferon alpha-2
- IFNAR1 (interferon alpha and beta receptor subunit 1): Interferon alpha/beta receptor 1
- IFNAR2 (interferon alpha and beta receptor subunit 2): Interferon alpha/beta receptor 2
